PKN2 (protein kinase N2)
Signalling relations curated in SPIKE. Organism: Homo sapiens.

Member of: PRKC (family)
Upstream: RHOA activates (+) PKN2 by physical interaction [Lim 2008, PMID 18835241]
Upstream: PDK1 activates (+) PKN2 by phosphorylation [Lim 2008, PMID 18835241]
Downstream: PKN2 activates (+) CDC25B by phosphorylation [Schmidt 2007, PMID 17332740]
Interacts with: PTPN13 [PMID 11356191]; PDK1 [PMID 17110931]; NCK2 (IP) [PMID 16713569]